MNXR120387: nitroarene dioxygenase

Reaction: nitrite + 4-methyl-6-nitrocatechol + NAD(+) = NADH + 3,4-dinitrotoluene + O2
Mass and charge balanced.
Compounds:
- nitrite (MNXM107; chebi:16301), NO2, charge -1, SMILES O=N[O-]
- 4-methyl-6-nitrocatechol (MNXM166410; chebi:142286), C7H7NO4, charge 0, SMILES CC1=CC([N+](=O)[O-])=C(O)C(O)=C1
- NAD(+) (MNXM8; chebi:57540), C21H26N7O14P2, charge -1, SMILES NC(=O)C1=CC=C[N+]([C@@H]2O[C@H](COP(=O)([O-])OP(=O)([O-])OC[C@H]3O[C@@H](N4C=NC5=C4N=CN=C5N)[C@H](O)[C@@H]3O)[C@@H](O)[C@H]2O)=C1
- NADH (MNXM10; chebi:57945), C21H27N7O14P2, charge -2, SMILES NC(=O)C1=CN([C@@H]2O[C@H](COP(=O)([O-])OP(=O)([O-])OC[C@H]3O[C@@H](N4C=NC5=C4N=CN=C5N)[C@H](O)[C@@H]3O)[C@@H](O)[C@H]2O)C=CC1
- 3,4-dinitrotoluene (MNXM166089; chebi:142285), C7H6N2O4, charge 0, SMILES CC1=CC=C([N+](=O)[O-])C([N+](=O)[O-])=C1
- O2 (MNXM735438; chebi:15379), O2, charge 0, SMILES O=O
EC numbers: 1.14.12.23 (nitroarene dioxygenase)

The same reaction in each source database:
- MetaCyc RXN-16799: 3,4-dinitrotoluene + dioxygen + NADH => 4-methyl-6-nitrocatechol + nitrite + NAD+
- Rhea 57792: 3,4-dinitrotoluene + NADH + O2 = 4-methyl-6-nitrocatechol + nitrite + NAD(+)
- ModelSEED rxn41714: NADH + O2 + H+ + 3,4-DNT = NAD + Nitrite + 4-methyl-6-nitrocatechol
